Pathway figure: CK and crosstalks during abiotic stress responses
Paper: Cytokinin cross-talking during biotic and abiotic stress responses. José A. O’Brien, et al. Front Plant Sci. 2013;4:451. PMC3833016, F1
Automatic matches of the figure's words to Homo sapiens gene names (unchecked): HK2, HK1, HK3, PIN1, CCR1

Caption: CK and crosstalks during abiotic stress responses. Under non-stress conditions, CK activates signaling mediated through AHK receptors, AHPs, and type-B response regulators ARRs. Type-B ARRs stimulate the expression of the early CK response genes, including type-A ARR genes that provide a negative feedback loop of the CK signaling. Besides this negative feedback loop, type-A ARRs also repress the expression of ABI5 and interfere with the ABA signaling, through the physical interaction with ABI5. In response to stress, ABA levels increase and, simultaneously, CK levels decrease. The recognition of ABA by the receptors PYR/PYL/RCAR promotes the interaction with PP2C proteins that will activate downstream responses through signaling components including ABI5 and ABI4. At the same time, ABA interferes with the activity of CK and auxin and via ABI4 attenuates the expression of the PIN1 auxin efflux carrier and enhances the transcription of the CK signaling repressor ARR5. Interestingly, type-A ARRs, such as ARR5, are upregulated, despite the low CK levels, probably because of the indirect activation of the CK signaling pathway by alternative receptors of the histidine kinase family, such as AHK1.
